Causal activity model. Organism: Mus musculus.

1. activity of Prickle1 [PMID 17868671]
   occurs in: brain [PMID 17868671]
   part of: neuron projection development [PMID 17868671]
2. activity of Prickle2 [PMID 17868671]
   occurs in: brain [PMID 17868671]
   part of: neuron projection development [PMID 17868671]
3. activity of Prickle1 [PMID 17868671]
   part of: embryonic brain development [PMID 17868671]
4. activity of Prickle2 [PMID 17868671]
   part of: embryonic brain development [PMID 17868671]

Gene products: Prickle1, Prickle2

Model: Prickle1 mouse PMID:17868671